A mathematical model (Rattus norvegicus)

Compartments: cytosol (size 1) GO:0005829

Species
- FeIII: initial 1; CHEBI:29034; CHEBI:17627; UniProt P29476 Nos1
- FeII: initial 0; CHEBI:17627; CHEBI:29033; UniProt P29476 Nos1
- FeII_O2: initial 0; CHEBI:15379; CHEBI:29033; CHEBI:17627; UniProt P29476 Nos1
- FeIII_star: initial 0; CHEBI:17627; CHEBI:29034; UniProt P29476 Nos1
- FeII_star: initial 0; CHEBI:17627; CHEBI:29033; UniProt P29476 Nos1
- FeII_star_O2: initial 0; CHEBI:15379; CHEBI:17627; CHEBI:29033; UniProt P29476 Nos1
- FeIII_NO: initial 0; CHEBI:16480; CHEBI:17627; CHEBI:29034; UniProt P29476 Nos1
- FeII_NO: initial 0; CHEBI:16480; CHEBI:17627; CHEBI:29033; UniProt P29476 Nos1
- NADPH: initial 40; fixed; CHEBI:16474; KEGG C00005
- O2: initial 140; fixed; CHEBI:15379; KEGG C00007
- citruline: symbol citrulline; initial 0; fixed; CHEBI:16349; KEGG C00327
- NO3: initial 0; fixed; CHEBI:17632; KEGG C00244
- NO: initial 0; fixed; CHEBI:16480; KEGG C00533
- NADPplus: initial 0; fixed; CHEBI:18009; KEGG C00006
- FeIII_t: CHEBI:29034; CHEBI:17627; UniProt P29476 Nos1

Reactions
1. r1: FeIII + NADPH => FeII + NADPplus
   rate = cytosol * k1 * FeIII
   GO:0016651
2. r2 (non-covalent binding): FeII + O2 => FeII_O2
   rate = cytosol * k2 * FeII * O2
3. r3: FeII_O2 => FeIII_star
   rate = cytosol * k3 * FeII_O2
4. r4: FeIII_star + 0.5 NADPH => FeII_star + 0.5 NADPplus
   rate = cytosol * k4 * FeIII_star
   GO:0016651
5. r5 (non-covalent binding): FeII_star + O2 => FeII_star_O2
   rate = cytosol * k5 * FeII_star * O2
6. r6 (conversion): FeII_star_O2 => FeIII_NO + citruline
   rate = cytosol * k6 * FeII_star_O2
7. rF (dissociation): FeIII_NO => FeIII + NO
   rate = cytosol * k7 * FeIII_NO
8. rG: FeIII_NO + 0.5 NADPH => FeII_NO + 0.5 NADPplus
   rate = cytosol * k8 * FeIII_NO
   GO:0016651
9. r9 (dissociation): FeII_NO => FeII + NO
   rate = cytosol * k9 * FeII_NO
10. r10: FeII_NO + O2 => FeIII + NO3
   rate = cytosol * k10 * FeII_NO * O2

Rules and equations
- FeIII_t = FeIII + FeIII_star

Parameters
k1 = 2.6 second^-1; k2 = 0.9 litre 10^-6 mole^-1 second^-1; k3 = 26 second^-1; k4 = 2.6 second^-1; k5 = 0.9 litre 10^-6 mole^-1 second^-1; k6 = 26 second^-1; k7 = 5 second^-1; k8 = 2.6 second^-1; k9 = 0.0001 second^-1; k10 = 0.0013 litre 10^-6 mole^-1 second^-1

This is Santolini2001_nNOS_Mechanism_Regulation (BioModels BIOMD0000000199).

Organism: Rattus norvegicus
Publication: PMID 11038356
Annotated as: GO:0004517

This is a model of neuronal Nitric Oxide Synthase expressed in Escherichia coli based on
Santolini J. et al. J Biol Chem. (2001) 276(2):1233-43.
Differing from the article, oxygen explicitly included in the reaction 2, 5 and 10 (numbers as in scheme 1 in the article). In the article the assumed oxygen concentration of 140 uM was included in the pseudo first order rate constant.
Fig 2E in the article shows different time courses for citrulline and NO than the ones produced by this model. Dr. Santolini, one of the authors of the article, wrote that the legends in fig. 2E might be mixed up and should rather denote NO and NO3 instead of citrulline and NO.